MNXR194442: reaction in the MetaNetX namespace

Reaction: hexyl 2-methylbutanoate (MNXM126481) + CoA (MNXM727276) = (2S)-2-methylbutanoyl-CoA (MNXM1364163) + hexan-1-ol (MNXM18358)
Mass and charge balanced.
Compounds:
- hexyl 2-methylbutanoate (MNXM126481; chebi:156491), C11H22O2, charge 0, SMILES CCCCCCOC(=O)C(C)CC
- CoA (MNXM727276; chebi:57287), C21H32N7O16P3S, charge -4, SMILES CC(C)(COP(=O)([O-])OP(=O)([O-])OC[C@H]1O[C@@H](N2C=NC3=C2N=CN=C3N)[C@H](O)[C@@H]1OP(=O)([O-])[O-])[C@@H](O)C(=O)NCCC(=O)NCCS
- (2S)-2-methylbutanoyl-CoA (MNXM1364163; chebi:88166), C26H40N7O17P3S, charge -4, SMILES CC[C@H](C)C(=O)SCCNC(=O)CCNC(=O)[C@H](O)C(C)(C)COP(=O)([O-])OP(=O)([O-])OC[C@H]1O[C@@H](N2C=NC3=C2N=CN=C3N)[C@H](O)[C@@H]1OP(=O)([O-])[O-]
- hexan-1-ol (MNXM18358; chebi:87393), C6H14O, charge 0, SMILES CCCCCCO

The same reaction in each source database:
- Rhea 65480: 2-methylbutanoyl-CoA + hexan-1-ol = hexyl 2-methylbutanoate + CoA
